EC 4.2.3.4: 3-dehydroquinate synthase (BRENDA) (part 1 of 2)
Reaction: 3-deoxy-D-arabino-hept-2-ulosonate 7-phosphate = 3-dehydroquinate + phosphate
Class: Lyases > Carbon-oxygen lyases > Acting on phosphates
Synonyms: DHQ synthase, synthase, 5-dehydroquinate, 5-dehydroquinate synthase, 5-dehydroquinic acid synthetase, 3-dehydroquinic acid synthetase, dehydroquinate synthase, dehydroquinate synthetase, 3-dehydroquinate synthetase, EC 4.6.1.3, DHQS, 3-dehydroquinate synthase, Xoo1243, hpDHQS, aroB
BRENDA pathways: chorismate metabolism
KEGG pathways: Biosynthesis of secondary metabolites; Phenylalanine, tyrosine and tryptophan biosynthesis
MetaCyc pathways: 3-dehydroquinate biosynthesis I

Saijo, R.; Takeo, T. Some properties of the initial four enzymes involved in shikimic acid biosynthesis in tea plant (1979), Agric. Biol. Chem., 43, 1427-1432.
Organisms: Camellia sinensis
Cofactors: NAD+
Metals and ions: Co2+
Inhibitors (-): (-)-epicatechin gallate; (-)-epigallocatechin gallate; gallic acid
Source tissue: shoot

Bode, R.; Birnbaum, D. Aggregation und Trennbarkeit der Enzyme des Shikimat-Pathway bei Hefen (1981), Z. Allg. Mikrobiol., 21, 417-422.
Organisms: Cyberlindnera fabianii, Cyberlindnera jadinii, Lodderomyces elongisporus, Meyerozyma guilliermondii, Neurospora crassa, Ogataea henricii, Rhodotorula mucilaginosa, Rhodotorula sphaerocarpa, Rhodotorula toruloides, Saccharomyces cerevisiae, Saccharomycopsis lipolytica, Wickerhamomyces anomalus
Molecular weight: 80000 Da (gel filtration) [Cyberlindnera jadinii, Meyerozyma guilliermondii, Ogataea henricii, Cyberlindnera fabianii, Wickerhamomyces anomalus, Lodderomyces elongisporus]; 290000-330000 Da [Cyberlindnera jadinii, Meyerozyma guilliermondii, Ogataea henricii, Cyberlindnera fabianii, Wickerhamomyces anomalus, Saccharomycopsis lipolytica]; 290000-330000 Da (gel filtration) [Saccharomyces cerevisiae, Rhodotorula toruloides, Rhodotorula mucilaginosa, Lodderomyces elongisporus, Rhodotorula sphaerocarpa]; 290000-330000 Da (arom-multienzyme complex, gel filtration) [Neurospora crassa]

Mousdale, D.M.; Coggins, J.R. Subcellular localization of the common shikimate-pathway enzymes in Pisum sativum L. (1985), Planta, 163, 241-249.
Organisms: Pisum sativum
Protein: pea
Localisation: chloroplast
Source tissue: seedling

Euverink, G.J.W.; Hessels, G.I.; Vrijbloed, J.W.; Coggins, J.R.; Dijkhuizen, L. Purification and characterization of a dual function 3-dehydroquinate dehydratase from Amycolatopsis methanolica (1992), J. Gen. Microbiol., 138, 2449-2457.
Organisms: Amycolatopsis methanolica
Cofactors: NAD+
Purification: partial

Myrvold, S.; Reimer, L.M.; Pompliano,D.L.; Frost, J.W. Chemical inhibition of dehydroquinate synthase (1989), J. Am. Chem. Soc., 111, 1861-1866.
Organisms: Escherichia coli
Natural substrates and products: 3-deoxy-D-arabino-heptulosonic acid 7-phosphate -> ?
Substrates and products: 3-deoxy-D-arabino-heptulosonic acid 7-phosphate => 3-dehydroquinate + phosphate
Inhibitors (-): 3-deoxy-D-arabino-heptulosonic acid 7-phosphonate; alpha-(2,6-anhydro-3-deoxy-D-arabino-heptulopyranosid)onate 7-phosphate; alpha-(2,6-anhydro-3-deoxy-D-arabino-heptulopyranosid)onate 7-phosphonate; beta-(2,6-anhydro-3-deoxy-D-arabino-heptulopyranosid)onate 7-phosphate

Pompliano, D.L.; Reimer, L.M.; Myrvold, S.; Frost, J.W. Probing lethal metabolic perturbations in plants with chemical inhibition of dehydroquinate synthase (1989), J. Am. Chem. Soc., 111, 1866-1871.
Organisms: Pisum sativum
Protein: pea
Natural substrates and products: 3-deoxy-D-arabino-heptulosonic acid 7-phosphate -> ?
Inhibitors (-): 3-deoxy-D-arabino-heptulosonic acid 7-phosphonate; alpha-(2,6-anhydro-3-deoxy-D-arabino-heptulopyranosid)onate 7-phosphate
Specific activity: 0.59 µmol/min/mg
Source tissue: seedling
Molecular weight: 66000 Da (gel filtration)
Storage: -80°C

Matsui, K.; Miwa, K.; Sano, K. Cloning of a gene cluster of aroB, aroE and aroL for aromatic amino acid biosynthesis in Brevibacterium lactofermentum, a glutamic acid-producing bacterium (1988), Agric. Biol. Chem., 52, 525-531.
Organisms: Corynebacterium glutamicum

Bereswill, S; Fassbinder, F.; Voelzing, C.; Haas, R.; Reuter, K.; Ficner, R.; Kist, M. Cloning and functional characterization of the genes encoding 3-dehydroquinate synthase (aroB) and tRNA-guanine transglycosylase (tgt) from Helicobacter pylori (1997), Med. Microbiol. Immunol., 186, 125-134.
Organisms: Helicobacter pylori
Cloning: expression in Escherichia coli

Mehdi, S.; Frost, J.W.; Knowles, J.R. Dehydroquinate synthase from Escherichia coli, and its substrate 3-deoxy-D-arabino-heptulosonic acid 7-phosphate (1987), Methods Enzymol., 142, 306-314.
Organisms: Escherichia coli
Natural substrates and products: 3-deoxy-D-arabino-heptulosonic acid 7-phosphate -> ?
Substrates and products: 3-deoxy-D-arabino-heptulosonic acid 7-phosphate => 3-dehydroquinate + phosphate
Cofactors: NAD+ (1 mol of NAD+ per mol of protein)
Inhibitors (-): EGTA
KM: 0.033-0.055 mM for 3-deoxy-D-arabino-heptulosonic acid 7-phosphate
Specific activity: 44 µmol/min/mg
Molecular weight: 38880 Da (HPLC); 38880 Da (denaturing gel electrophoresis); 44000 Da (HPLC)
Storage: -70°C, more than 1 year
Cloning: overexpression in Escherichia coli

Coggins, J.R.; Duncan, K.; Anton, I.A.; Boocock, M.R.; Chaudhuri, S.; Lambert, J.M.; Lewendon, A.; Millar, G.; Mousdale, D.M.; Smith, D.D.S. The anatomy of a multifunctional enzyme (1987), Biochem. Soc. Trans., 15, 754-759.
Organisms: Aspergillus nidulans, Escherichia coli, Neurospora crassa, Saccharomyces cerevisiae
Protein: overview [Aspergillus nidulans, Escherichia coli, Neurospora crassa, Saccharomyces cerevisiae]
Natural substrates and products: 3-deoxy-D-arabino-heptulosonic acid 7-phosphate -> ? [Escherichia coli, Neurospora crassa]
Substrates and products: 3-deoxy-D-arabino-heptulosonic acid 7-phosphate => 3-dehydroquinate + phosphate [Escherichia coli]; 3-deoxy-D-arabino-heptulosonic acid 7-phosphate -> 3-dehydroquinate + phosphate [Neurospora crassa]
Cofactors: NAD+ [Escherichia coli, Aspergillus nidulans, Neurospora crassa]
Molecular weight: 38880 Da (comparison of values from bacteria + yeasts) [Escherichia coli]

Van den Hombergh, J.P.T.W.; Moore, J.D.; Charles, I.G. Overproduction in Escherichia coli of the dehydroquinate synthase domain of the Aspergillus nidulans pentafunctional AROM protein (1992), Biochem. J., 284, 861-867.
Organisms: Aspergillus nidulans
Protein: overview
Cloning: overexpression of the dehydroquinate synthase domain of the pentafunctional AROM protein in Escherichia coli

Millar, G.; Coggins, J.R. The complete amino acid sequence of 3-dehydroquinate synthase of Escherichia coli K12 (1986), FEBS Lett., 200, 11-17.
Organisms: Escherichia coli
Molecular weight: 38880 amino acid sequence

Lambert, J.M.; Boocock, M.R.; Coggins, J.R. The 3-dehydroquinate synthase activity of the pentafunctional arom enzyme complex of Neurospora crassa is Zn2+-dependent (1985), Biochem. J., 226, 817-829.
Organisms: Neurospora crassa, Neurospora crassa 74-OR23-1A
Substrates and products: 3-deoxy-D-arabino-heptulosonic acid 7-phosphate -> 3-dehydroquinate + phosphate [Neurospora crassa, Neurospora crassa 74-OR23-1A]
Cofactors: NAD+ [Neurospora crassa]
Metals and ions: Zn2+ [Neurospora crassa]
Inhibitors (-): 1,10-phenanthroline [Neurospora crassa]; bistrispropane [Neurospora crassa]; Cu2+ [Neurospora crassa]; dithiothreitol [Neurospora crassa]; EDTA [Neurospora crassa]; Fe2+ [Neurospora crassa]; NADH [Neurospora crassa]; Ni2+ [Neurospora crassa]
KM: 0.0014 mM for 3-deoxy-D-arabino-heptulosonic acid 7-phosphate [Neurospora crassa]
kcat: 19 s-1 for 3-deoxy-D-arabino-heptulosonic acid 7-phosphate [Neurospora crassa]
Storage: -20°C, more than 1 year [Neurospora crassa]
Purification: arom-multienzyme complex [Neurospora crassa]

Frost, J.W.; Bender, J.L.; Kadonaga, J.T.; Knowles, J.R. Dehydroquinate synthase from Escherichia coli: Purification, cloning and construction of overproducers of the enzyme (1984), Biochemistry, 23, 4470-4475.
Organisms: Escherichia coli
Cofactors: NAD+
Specific activity: 44 µmol/min/mg
Subunits: monomer (1 * 40000-44000, HPLC)
Molecular weight: 40000-44000 Da (HPLC)
Cloning: overexpression in Escherichia coli

Duncan, K.; Coggins, J.R. Subcloning of the Escherichia coli genes aro A (5-enolyruvylshikimate 3-phosphate synthase) and aro B (3-dehydroquinate synthase) (1984), Biochem. Soc. Trans., 12, 274-275.
Organisms: Escherichia coli

Yamamoto, E. Purification and metal requirement of 3-dehydroquinate synthase from Phaseolus mungo seedlings (1980), Phytochemistry, 19, 779-781.
Organisms: Vigna mungo
Metals and ions: Cu2+
Inhibitors (-): EDTA
Molecular weight: 43000 Da (SDS-PAGE); 67000 Da (gel filtration)
Stability: freezing and thawing , inactivation
Storage: 1 month

LeMarechal, P.; Froussios, C.; Level, M.; Azerad, R. The interaction of phosphonate and homophosphonate analogues of 3-deoxy-D-arabino heptulosonate 7-phosphate with 3-dehydroquinate synthetase from Escherichia coli (1980), Biochem. Biophys. Res. Commun., 92, 1104-1109.
Organisms: Escherichia coli
Cofactors: NAD+
Inhibitors (-): 3-deoxy-D-arabino-heptulosonic acid 7-homophosphonate; D-gluco-3-heptulosonate 7-phosphate; D-gluco-heptulosonate 7-homophosphonate; D-gluco-heptulosonate 7-phosphonate
KM: 0.033-0.055 mM for 3-deoxy-D-arabino-heptulosonic acid 7-phosphate
Thermal stability: 45 °C (3-deoxy-D-arabino-heptulosonate protects against inactivation)

Maitra, U.S.; Sprinson, D.B. 5-Dehydro-3-deoxy-D-arabino-heptulosonic acid 7-phosphate (1978), J. Biol. Chem., 253, 55426-5430.
Organisms: Escherichia coli
Cofactors: NAD+
Metals and ions: Co2+
Inhibitors (-): 3-deoxy-D-arabino-heoptulosonic acid; 3-deoxy-D-arabino-heptulosonic acid-2-O-methylglycoside 7-phosphate; D-2-cis-hydroquinic acid; epoxyshikimic acid
KM: 0.033-0.055 mM for 3-deoxy-D-arabino-heptulosonic acid 7-phosphate
Specific activity: 14.2 µmol/min/mg
Subunits: monomer (1 * 57000, gel filtration)
Molecular weight: 57000 Da (gel filtration)

Hasan, N.; Nester, E.W. Dehydroquinate synthase in Bacillus subtilis. An enzyme associated with chorismate synthase and flavin reductase (1978), J. Biol. Chem., 253, 4999-5004.
Organisms: Bacillus subtilis
Substrates and products: 3-deoxy-D-arabino-hept-2-ulosonate 7-phosphate -> 3-dehydroquinate + phosphate
Cofactors: NAD+
Metals and ions: Co2+; Mn2+
Inhibitors (-): Cd2+; Cu2+; EDTA; NADH
KM: 0.033-0.055 mM for 3-deoxy-D-arabino-hept-2-ulosonate 7-phosphate; 0.055 mM for NAD+ (cofactor NAD+)
Specific activity: 14.6 µmol/min/mg
Molecular weight: 24000 Da (enzyme complex with chorismate synthase, SDS-PAGE)
Thermal stability: -20 °C (inactivation); 4 °C (48 h, 65% activity); 55 °C (inactivation)
Purification: together with chorismate synthase

Saijo, R.; Kosuge, T. The conversion of 3-deoxyarabinoheptulosonate 7-phosphate to 3-dehydroquinate by Sorghum seedling preparations (1978), Phytochemistry, 17, 223-225.
Organisms: Sorghum sp.
Cofactors: NAD+
Metals and ions: Co2+
Inhibitors (-): EDTA; NADH
Source tissue: seedling
Molecular weight: 290000-330000 Da
pH optimum: 7-7.5
pH range: 6.8-8
Purification: partial

Lumsden, J.; Coggins, J.R. The subunit structure of the arom multienzyme complex of Neurospora crassa. A possible pentafunctional polypeptide chain (1977), Biochem. J., 161, 599-607.
Organisms: Neurospora crassa
Subunits: dimer (2 * 165000, SDS-electrophoresis)
Molecular weight: 165000 Da (2 * 165000, SDS-electrophoresis); 290000-330000 Da (gel electrophoresis after cross-linkage with dimethyl suberimidate)
Storage: 50% glycerol
Purification: arom-multienzyme complex

Gaertner, F.H. Purification of two multienzyme complexes in the aromatic-tryptophan pathway of Neurospora crassa (1972), Arch. Biochem. Biophys., 151, 277-284.
Organisms: Neurospora crassa
Molecular weight: 290000-330000 Da (sedimentation equilibrum centrifugation)
Purification: arom-multienzyme complex

Srinivasan, P.R.; Rothschild, J.; Sprinson, D.B. The enzymic conversion of 3-deoxy-D-arabino-heptulosonic acid 7-phosphate to 5-dehydroquinate (1963), J. Biol. Chem., 238, 3176-3182.
Organisms: Escherichia coli
Metals and ions: Co2+
pH optimum: 7.4-8.4

Moore, J.D.; Coggins, J.R.; Virden, R.; Hawkins, A.R. Efficient independent activity of a monomeric, monofunctional dehydroquinate synthase derived from the N-terminus of the pentafunctional AROM protein of Aspergillus nidulans (1994), Biochem. J., 301, 297-304.
Organisms: Aspergillus nidulans
Protein: overview
Substrates and products: 3-deoxy-D-arabino-hept-2-ulosonate 7-phosphate -> 3-dehydroquinate + phosphate
Cofactors: NAD+
Metals and ions: Zn2+
Inhibitors (-): diethyl dicarbonate; EDTA
KM: 0.0022 mM for 3-deoxy-D-arabino-hept-2-ulosonate 7-phosphate; 0.003 mM for NAD+ (cofactor NAD+)
Specific activity: 14.9 µmol/min/mg
Subunits: monomer (1 * 43000, gel filtration)
Molecular weight: 43000 Da (gel filtration)

Carpenter, E.P.; Hawkins, A.R.; Frost, J.W.; Browns, K.A. Structure of dehydroquinate synthase reveals an active site capable of multistep catalysis (1998), Nature, 394, 299-302.
Organisms: Aspergillus nidulans
Protein: overview
Cofactors: NAD+
Metals and ions: Zn2+
Inhibitors (-): carabaphosphonate

Frost, J.W.; Piehler, L.T.; Montchamp, J.L. In vitro and in vivo inhibition of dehydroquinate synthase (1992), Biosynthesis and molecular regulation of amino acids in plants (Singh, B. K. ; Flores, H. E. ; Shannon, J. C eds. ), , 163-173.
Organisms: Escherichia coli

Nichols, C.E.; Ren, J.; Lamb, H.; Haldane, F.; Hawkins, A.R.; Stammers, D.K. Identification of many crystal forms of Aspergillus nidulans dehydroquinate synthase (2001), Acta Crystallogr. Sect. D, 57, 306-309.
Organisms: Aspergillus nidulans
Protein: aromA (P07547)
Cofactors: NADH
Crystal structure: sitting-drop vapour-diffusion, crystals of unliganded enzyme, binary complexes with either the substrate analogue, carbaphosphonate or the cofactor NADH, as well as the ternary enzyme-carbaphosphonate-cofactor complex
Names used: DHQS

Nichols, C.E.; Hawkins, A.R.; Stammers, D.K. Structure of the 'open' form of Aspergillus nidulans 3-dehydroquinate synthase at 1.7 A resolution from crystals grown following enzyme turnover (2004), Acta Crystallogr. Sect. D, 60, 971-973.
Organisms: Aspergillus nidulans
Protein: aromA (P07547)
Crystal structure: sitting-drop vapour-diffusion, structure at 1.7 A resolution
Names used: DHQS

Nichols, C.E.; Ren, J.; Leslie, K.; Dhaliwal, B.; Lockyer, M.; Charles, I.; Hawkins, A.R.; Stammers, D.K. Comparison of ligand-induced conformational changes and domain closure mechanisms, between prokaryotic and eukaryotic dehydroquinate synthases (2004), J. Mol. Biol., 343, 533-546.
Organisms: Aspergillus nidulans, Staphylococcus aureus
Protein: aromA (P07547) [Aspergillus nidulans]; aroB (Q6GGU4) [Staphylococcus aureus]
Cofactors: NAD+ [Aspergillus nidulans, Staphylococcus aureus]
Metals and ions: Co2+ [Aspergillus nidulans, Staphylococcus aureus]
Crystal structure: sitting-drop vapour-diffusion crystallisation at 4°C utilising microbridges, crystals of unliganded enzyme as well as in complexes with NAD+, the substrate analogue [1R-(1alpha,3beta,4alpha,5beta)]-5-phosphonomethyl-1,3,4-trihydroxycyclohexane-1-carboxylic acid and together with both, NAD+ and [1R-(1alpha,3beta,4alpha,5beta)]-5-phosphonomethyl-1,3,4-trihydroxycyclohexane-1-carboxylic acid [Aspergillus nidulans]; sitting-drop vapour-diffusion crystallisation at 4°C utilising microbridges, crystals of unliganded enzyme as well as in complexes with NAD, the substrate analogue [1R-(1alpha,3beta,4alpha,5beta)]-5-phosphonomethyl-1,3,4-trihydroxycyclohexane-1-carboxylic acid and together with both, NAD and [1R-(1alpha,3beta,4alpha,5beta)]-5-phosphonomethyl-1,3,4-trihydroxycyclohexane-1-carboxylic acid [Staphylococcus aureus]
Names used: dehydroquinate synthase [Aspergillus nidulans, Staphylococcus aureus]

Park, A.; Lamb, H.K.; Nichols, C.; Moore, J.D.; Brown, K.A.; Cooper, A.; Charles, I.G.; Stammers, D.K.; Hawkins, A.R. Biophysical and kinetic analysis of wild-type and site-directed mutants of the isolated and native dehydroquinate synthase domain of the AROM protein (2004), Protein Sci., 13, 2108-2119.
Organisms: Aspergillus nidulans
Substrates and products: 3-deoxy-arabino-heptulonate 7-phosphate -> 3-dehydroquinate + phosphate; 3-deoxy-D-arabino-heptulosonate 7-phosphate -> 3-dehydroquinate + phosphate
KM: 0.0019 mM for NAD+ (cofactor NAD+); 0.014 mM for NAD+ (mutant R130K, cofactor NAD+); 0.021 mM for 3-deoxy-D-arabino-heptulosonate 7-phosphate; 0.228 mM for 3-deoxy-D-arabino-heptulosonate 7-phosphate (mutant R130K)
kcat: 6.8 s-1 for 3-deoxy-D-arabino-heptulosonate 7-phosphate
Specific activity: 0.07 µmol/min/mg (mutant R130K); 9.5 µmol/min/mg
Cloning: expression in Escherichia coli
Names used: dehydroquinate synthase

Sugahara, M.; Nodake, Y.; Sugahara, M.; Kunishima, N. Crystal structure of dehydroquinate synthase from Thermus thermophilus HB8 showing functional importance of the dimeric state (2004), Proteins, 58, 249-252.
Organisms: Thermus thermophilus, Thermus thermophilus HB8 / ATCC 27634 / DSM 579
Protein: aroB (P83703) [Thermus thermophilus, Thermus thermophilus HB8 / ATCC 27634 / DSM 579]
Metals and ions: Zn2+ (binding on the C-terminal alpha-helical domain) [Thermus thermophilus]
Activators (+): NAD+ (binding on the N-terminal alpha/beta domain) [Thermus thermophilus]
Subunits: homodimer (dynamic light scattering with 1 mg/ml protein at pH 8.0, 18°C in 20 mM Tris-HCl buffer) [Thermus thermophilus]
Molecular weight: 78400 Da (dynamic light scattering method, bimodal analysis) [Thermus thermophilus]
Crystal structure: oil microbatch method, homodimer 1.8 A resolution [Thermus thermophilus]
Cloning: expression in Escherichia coli BL21 [Thermus thermophilus]
Names used: dehydroquinate synthase [Thermus thermophilus]

Ran, N.; Frost, J.W. Directed evolution of 2-keto-3-deoxy-6-phosphogalactonate aldolase to replace 3-deoxy-D-arabino-heptulosonic acid 7-phosphate synthase (2007), J. Am. Chem. Soc., 129, 6130-6139.
Organisms: Escherichia coli
Protein: aroB (P07639)
Natural substrates and products: 3-deoxy-D-arabino-hept-2-ulosonate 7-phosphate => 3-dehydroquinate + phosphate
Specific activity: 0.009 µmol/min/mg (strain NR7, plasmid pKL4.79, activity is measured for cells removed from the fermentor 24 h after inoculation); 0.01 µmol/min/mg (strain NR7, plasmid pKL4.79, activity is measured for cells removed from the fermentor 36 h after inoculation); 0.011 µmol/min/mg (strain NR7, plasmid pKL4.79, activity is measured for cells removed from the fermentor 48 h after inoculation); 0.015 µmol/min/mg (strain NR7, plasmid pNR8.075, activity is measured for cells removed from the fermentor 24 h after inoculation); 0.016 µmol/min/mg (strain NR7, plasmid pNR8.075, activity is measured for cells removed from the fermentor 36 h after inoculation); 0.016 µmol/min/mg (strain NR7, plasmid pNR8.075, activity is measured for cells removed from the fermentor 48 h after inoculation); 0.016 µmol/min/mg (strain NR7, plasmid pNR8.288, activity is measured for cells removed from the fermentor 48 h after inoculation); 0.017 µmol/min/mg (strain NR7, plasmid pNR8.288, activity is measured for cells removed from the fermentor 24 h after inoculation); 0.017 µmol/min/mg (strain NR7, plasmid pNR8.288, activity is measured for cells removed from the fermentor 36 h after inoculation); 0.022 µmol/min/mg (strain NR7, plasmid pNR9.127, activity is measured for cells removed from the fermentor 36 h after inoculation); 0.023 µmol/min/mg (strain NR7, plasmid pNR8.294, activity is measured for cells removed from the fermentor 48 h after inoculation); 0.024 µmol/min/mg (strain NR7, plasmid pNR9.127, activity is measured for cells removed from the fermentor 48 h after inoculation); 0.027 µmol/min/mg (strain NR7, plasmid pNR9.127, activity is measured for cells removed from the fermentor 24 h after inoculation); 0.039 µmol/min/mg (strain NR7, plasmid pNR8.294, activity is measured for cells removed from the fermentor 36 h after inoculation); 0.043 µmol/min/mg (strain NR7, plasmid pNR8.294, activity is measured for cells removed from the fermentor 24 h after inoculation); 0.53 µmol/min/mg (strain NR7, plasmid pNR9.056, activity is measured for cells removed from the fermentor 24 h after inoculation); 0.92 µmol/min/mg (strain NR7, plasmid pNR9.056, activity is measured for cells removed from the fermentor 36 h after inoculation); 1.17 µmol/min/mg (strain NR7, plasmid pNR9.056, activity is measured for cells removed from the fermentor 48 h after inoculation)
pH optimum: 7.5 (activity assay)
Names used: 3-dehydroquinate synthase; DHQ synthase

de Mendonca, J.D.; Ely, F.; Palma, M.S.; Frazzon, J.; Basso, L.A.; Santos, D.S. Functional characterization by genetic complementation of aroB-encoded dehydroquinate synthase from Mycobacterium tuberculosis H37Rv and its heterologous expression and purification (2007), J. Bacteriol., 189, 6246-6252.
Organisms: Mycobacterium tuberculosis, Mycobacterium tuberculosis H37Rv
Protein: aroB (P9WPX9) [Mycobacterium tuberculosis, Mycobacterium tuberculosis H37Rv]
Natural substrates and products: 3-deoxy-D-arabino-hept-2-ulosonate 7-phosphate => 3-dehydroquinate + phosphate [Mycobacterium tuberculosis, Mycobacterium tuberculosis H37Rv]
Cofactors: NADH [Mycobacterium tuberculosis]
Metals and ions: Co2+ [Mycobacterium tuberculosis]; Zn2+ [Mycobacterium tuberculosis]
Molecular weight: 38100 Da (determined by SDS-PAGE) [Mycobacterium tuberculosis]; 38140 Da (determined by ESI-MS) [Mycobacterium tuberculosis]
pH optimum: 7.6 (activity assay) [Mycobacterium tuberculosis]
Temperature optimum: 25 °C (activity assay) [Mycobacterium tuberculosis]
Cloning: into the pET23a+ vector for expression in Escherichia coli BL21DE3 cells [Mycobacterium tuberculosis]
Purification: using a Q-Sepharose Fast Flow, a HiLoad 16/10 phenyl-Sepharose, and a Sephacryl S-200 HR column [Mycobacterium tuberculosis]
Application: medicine (the enzymes of the shikimate pathway are attractive drug targets for the treatment of tuberculosis) [Mycobacterium tuberculosis]
Names used: 3-dehydroquinate synthase [Mycobacterium tuberculosis]; dehydroquinate synthase [Mycobacterium tuberculosis]; DHQ synthase [Mycobacterium tuberculosis]; DHQS [Mycobacterium tuberculosis]

Ngo, P.H.; Natarajan, S.; Kim, H.; Hung, H.K.; Kim, J.; Lee, B.; Ahn, Y.; Kang, L. Cloning, expression, crystallization and preliminary x-ray crystallographic analysis of 3-dehydroquinate synthase, Xoo1243, from Xanthomonas oryzae pv. oryzae (2008), Acta Crystallogr. Sect. F, 64, 1128-1131.
Organisms: Xanthomonas oryzae
Natural substrates and products: 3-deoxy-D-arabinoheptulosonate 7-phosphate -> 3-dehydroquinate + phosphate (shikimate pathway is present in all organisms except mammals); enzyme plays an essential role in the synthesis of aromatic compounds in the shikimate pathway
Cofactors: NAD+
Specific activity: Inactivation of enzymes in the shikimate pathway results in attenuation of virulence and loss of viability in a large number of bacterial species
Crystal structure: by using the hanging-drop vapour-diffusion method with different screening kits, yields crystals belonging to the tetragonal space group, crystals of DHQS obtained in sitting-drop setups using a hydra automated high-throughput crystal screening machine with different screening kits: (a) 0.1 M sodium malonate pH 4.0, 12% PEG 3350, (b) 0.2 M sodium malonate pH 6.0, 20% PEG 3350, (c) 0.1 M Tris pH 8.5, 2.0 M ammonium sulfate, (d) 0.15 M caesium chloride, 15% PEG 3350, (e) 1.0 M sodium citrate, 0.1 M CHES pH 9.5, (f) 0.2 M ammonium sulfate, 0.1 M bis-Tris pH 5.5, 25% PEG 3350, (g) 0.2 M ammonium sulfate, 0.1 M MES pH 6.5, 30% PEG MME 5000, (h) 0.02 M zinc chloride, 20% PEG 3350. Best crystals are obtained after two weeks from a reservoir containing 0.2 M ammonium sulfate, 0.1 M MES monohydrate pH 6.0 and 31%PEG MME 5000
Cloning: The aroB gene cloned from Xoo and the corresponding DHQS protein is subsequently overexpressed in Escherichia coli
Purification: by Ni2+-NTA affinity chromatography, enzyme is subjected to a TEV protease cleavage reaction to cleave the six His-tag residues at the N-terminus, further purification by ion-exchange chromatography
Application: drug development (potential antibiotic target)
Names used: 3-dehydroquinate synthase; DHQS; Xoo1243

Liu, J.S.; Cheng, W.C.; Wang, H.J.; Chen, Y.C.; Wang, W.C. Structure-based inhibitor discovery of Helicobacter pylori dehydroquinate synthase (2008), Biochem. Biophys. Res. Commun., 373, 1-7.
Organisms: Helicobacter pylori
Protein: aroB (P56081)
Natural substrates and products: 3-deoxy-D-arabino-heptulosonate 7-phosphate -> 3-dehydroquinate + phosphate (second key step in the shikimate pathway which is crucial for the aromatic amino acid metabolism in bacteria, fungi, and plants, but not in mammals)
Cofactors: NAD+
Metals and ions: Zn2+
Inhibitors (-): CBP; HTS 11955; RH00573
Ki: 0.0000008 mM for CBP (contains 5 functional groups (OH, COOH and phosphate))
IC50: 0.061 mM for HTS 11955 (in 100 mM DMSO, compound carries N or O atoms and functional groups (CN, NH2 and NO2)); 0.0845 mM for RH 00573 (in 100 mM DMSO, compound carries N or O atoms and functional groups (CN, NH2 and NO2))
Subunits: dimer (electron density map reveals 2 molecules (AB) per asymmetric unit. Disordered regions include the N-terminal 1-3 segment and 2 loop regions. The electron density map shows the presence of a piece of density in each subunit, which could be modeled as a zinc ion in each subunit. Subunits A and B associate into an AB dimer related by a non-crystallographic two-fold axis, and three AB dimers assemble into a hexamer along the 3-fold axis)
pH optimum: 7 (assay at)
Temperature optimum: 37 °C (assay at)
Crystal structure: obtained in a solution containing 20 mM NAD+
Cloning: The aroB gene encoding HpDHQS is amplified from genomic DNA by PCR and inserted into the pQE30 expression vector. The HpDHQS protein is expressed from Escherichia coli JM109 cells transformed with pQE30-HpDHQS
Purification: expressed HpDHQS protein is purified by immobilized nickel-ion chromatography
Application: drug development (potential target for new antimicrobial agents, anti-parasitic agents and herbicides)
Names used: dehydroquinate synthase; DHQS; hpDHQS

Xie, J.; Tan, F.; Feng, W.; Chen, B.; Su, J. Cloning of 3-dehydroquinate synthase cDNA from Echinacea angustifolia and its tissue expression characteristics (2009), Chin. Tradit. Herbal Drugs, 40, 1967-1970.
Organisms: Echinacea angustifolia
Protein: aroB (E6Y3G5)
Source tissue: flower; leaf
Names used: 3-dehydroquinate synthase

De Mendonca, J.; Adachi, O.; Rosado, L.; Ducati, R.; Santos, D.; Basso, L. Kinetic mechanism determination and analysis of metal requirement of dehydroquinate synthase from Mycobacterium tuberculosis H37Rv: An essential step in the function-based rational design of anti-TB drugs (2011), Mol. Biosyst., 7, 119-128.
Organisms: Mycobacterium tuberculosis, Mycobacterium tuberculosis H37Rv
Protein: aroB (P9WPX9) [Mycobacterium tuberculosis, Mycobacterium tuberculosis H37Rv]
Reaction and mechanism: 3-deoxy-D-arabino-hept-2-ulosonate 7-phosphate = 3-dehydroquinate + phosphate (reaction follows a rapid-equilibrium random mechanism) [Mycobacterium tuberculosis]
Cofactors: NAD+ (determination of constants of the cyclic reduction and oxidation of NAD+ and NADH. There is a transient increase in absorbance at 340 nm associated with NADH formation followed by its oxidation. The rates of NAD+ to NADH to NAD+ conversions are not rate limiting because they are larger than the kcat value) [Mycobacterium tuberculosis]
Inhibitors (-): EDTA (0.1 mM, complete loss of activity. Addition of Co2+, Zn2+ and Ca2+ leads to, respectively, full, 43% and 38% recovery of the enzyme activity) [Mycobacterium tuberculosis]

Negron, L.; Parker, E. Fluorinated substrates result in variable leakage of a reaction intermediate during catalysis by dehydroquinate synthase (2011), Org. Biomol. Chem., 9, 2861-2867.
Organisms: Actinidia chinensis, Escherichia coli, Pyrococcus furiosus
Substrates and products: (3R)-3-fluoro-3-deoxy-D-arabino-heptulosonate 7-phosphate -> (6R)-6-fluoro-dehydroquinate [Escherichia coli, Pyrococcus furiosus, Actinidia chinensis]; (3S)-3-fluoro-3-deoxy-D-arabino-heptulosonate 7-phosphate -> (6S)-6-fluoro-dehydroquinate + 1-epi-(6S)-6-fluoro-dehydroquinate (product: 1-epi-(6S)-6-fluoro-dehydroquinate formation occurs by an unusual partial leakage of a reaction intermediate from the enzyme) [Escherichia coli, Pyrococcus furiosus, Actinidia chinensis]; 3-deoxy-D-arabino-hept-2-ulosonate 7-phosphate -> 3-dehydroquinate + phosphate [Escherichia coli, Pyrococcus furiosus, Actinidia chinensis]
KM: 0.0016 mM for (3R)-3-fluoro-3-deoxy-D-arabino-heptulosonate 7-phosphate (pH 6.8, 25°C) [Escherichia coli]; 0.002 mM for (3R)-3-fluoro-3-deoxy-D-arabino-heptulosonate 7-phosphate (pH 6.8, 25°C) [Pyrococcus furiosus]; 0.0032 mM for 3-deoxy-D-arabino-hept-2-ulosonate 7-phosphate (pH 6.8, 25°C) [Actinidia chinensis]; 0.0037 mM for 3-deoxy-D-arabino-hept-2-ulosonate 7-phosphate (pH 6.8, 25°C) [Pyrococcus furiosus]; 0.0057 mM for 3-deoxy-D-arabino-hept-2-ulosonate 7-phosphate (pH 6.8, 25°C) [Escherichia coli]; 0.0087 mM for (3R)-3-fluoro-3-deoxy-D-arabino-heptulosonate 7-phosphate (pH 6.8, 25°C) [Actinidia chinensis]; 0.021 mM for (3S)-3-fluoro-3-deoxy-D-arabino-heptulosonate 7-phosphate (pH 6.8, 25°C) [Escherichia coli]; 0.029 mM for (3S)-3-fluoro-3-deoxy-D-arabino-heptulosonate 7-phosphate (pH 6.8, 25°C) [Pyrococcus furiosus]; 0.064 mM for (3S)-3-fluoro-3-deoxy-D-arabino-heptulosonate 7-phosphate (pH 6.8, 25°C) [Actinidia chinensis]
kcat: 0.3 s-1 for (3S)-3-fluoro-3-deoxy-D-arabino-heptulosonate 7-phosphate (pH 6.8, 25°C) [Escherichia coli]; 0.3 s-1 for (3R)-3-fluoro-3-deoxy-D-arabino-heptulosonate 7-phosphate (pH 6.8, 25°C) [Actinidia chinensis]; 0.5 s-1 for 3-deoxy-D-arabino-hept-2-ulosonate 7-phosphate (pH 6.8, 25°C) [Actinidia chinensis]; 0.9 s-1 for (3S)-3-fluoro-3-deoxy-D-arabino-heptulosonate 7-phosphate (pH 6.8, 25°C) [Actinidia chinensis]; 1.3 s-1 for (3S)-3-fluoro-3-deoxy-D-arabino-heptulosonate 7-phosphate (pH 6.8, 25°C) [Pyrococcus furiosus]; 2.5 s-1 for (3R)-3-fluoro-3-deoxy-D-arabino-heptulosonate 7-phosphate (pH 6.8, 25°C) [Escherichia coli]; 3 s-1 for 3-deoxy-D-arabino-hept-2-ulosonate 7-phosphate (pH 6.8, 25°C) [Pyrococcus furiosus]; 3.3 s-1 for (3R)-3-fluoro-3-deoxy-D-arabino-heptulosonate 7-phosphate (pH 6.8, 25°C) [Pyrococcus furiosus]; 16 s-1 for 3-deoxy-D-arabino-hept-2-ulosonate 7-phosphate (pH 6.8, 25°C) [Escherichia coli]
kcat/KM: 14 mM-1 s-1 for (3S)-3-fluoro-3-deoxy-D-arabino-heptulosonate 7-phosphate (pH 6.8, 25°C) [Actinidia chinensis]; 14.3 mM-1 s-1 for (3S)-3-fluoro-3-deoxy-D-arabino-heptulosonate 7-phosphate (pH 6.8, 25°C) [Escherichia coli]; 34.5 mM-1 s-1 for (3R)-3-fluoro-3-deoxy-D-arabino-heptulosonate 7-phosphate (pH 6.8, 25°C) [Actinidia chinensis]; 44.8 mM-1 s-1 for (3S)-3-fluoro-3-deoxy-D-arabino-heptulosonate 7-phosphate (pH 6.8, 25°C) [Pyrococcus furiosus]; 156 mM-1 s-1 for 3-deoxy-D-arabino-hept-2-ulosonate 7-phosphate (pH 6.8, 25°C) [Actinidia chinensis]; 811 mM-1 s-1 for 3-deoxy-D-arabino-hept-2-ulosonate 7-phosphate (pH 6.8, 25°C) [Pyrococcus furiosus]; 1562 mM-1 s-1 for (3R)-3-fluoro-3-deoxy-D-arabino-heptulosonate 7-phosphate (pH 6.8, 25°C) [Escherichia coli]; 1650 mM-1 s-1 for (3R)-3-fluoro-3-deoxy-D-arabino-heptulosonate 7-phosphate (pH 6.8, 25°C) [Pyrococcus furiosus]; 2807 mM-1 s-1 for 3-deoxy-D-arabino-hept-2-ulosonate 7-phosphate (pH 6.8, 25°C) [Escherichia coli]
Subunits: x * 37397, electrospray ionisation mass spectrometry [Pyrococcus furiosus]; x * 38888, electrospray ionisation mass spectrometry [Escherichia coli]; x * 45189, electrospray ionisation mass spectrometry, His-tagged protein [Actinidia chinensis]
Molecular weight: 37397 Da (x * 37397, electrospray ionisation mass spectrometry) [Pyrococcus furiosus]; 38888 Da (x * 38888, electrospray ionisation mass spectrometry) [Escherichia coli]; 45189 Da (x * 45189, electrospray ionisation mass spectrometry, His-tagged protein) [Actinidia chinensis]